MNXR145957: phosphatidylglycerol transport via ABC system (n-C16:1, periplasm)

Reaction: H(+) (MNXM1) [side 1] + ADP (MNXM40333) [side 1] + Phosphatidylglycerol dihexadec-9-enoyl (MNXM739993) [side 2] + phosphate (MNXM9) [side 1] = ATP (MNXM3) [side 1] + Phosphatidylglycerol dihexadec-9-enoyl (MNXM739993) [side 1] + H2O (WATER) [side 1]
Mass and charge balanced. Transport between compartments.
Compounds:
- H(+) (MNXM1; mnx:PROTON), H, charge 1, SMILES [H+]
- ADP (MNXM40333; chebi:456216), C10H12N5O10P2, charge -3, SMILES NC1=NC=NC2=C1N=CN2[C@@H]1O[C@H](COP(=O)([O-])OP(=O)([O-])[O-])[C@@H](O)[C@H]1O
- Phosphatidylglycerol dihexadec-9-enoyl (MNXM739993; seedM:cpd15539)
- phosphate (MNXM9; chebi:43474), HO4P, charge -2, SMILES [H]OP(=O)([O-])[O-]
- ATP (MNXM3; chebi:30616), C10H12N5O13P3, charge -4, SMILES NC1=NC=NC2=C1N=CN2[C@@H]1O[C@H](COP(=O)([O-])OP(=O)([O-])OP(=O)([O-])[O-])[C@@H](O)[C@H]1O
- H2O (WATER; mnx:WATER), H2O, charge 0, SMILES [H]O[H]

The same reaction in each source database:
- ModelSEED rxn09089 (phosphatidylglycerol transport via ABC system (n-C16:1, periplasm); PG161abcpp; phosphatidylglycerol transport via ABC system (n-C16:1)): H2O [inside] + ATP [inside] + Phosphatidylglycerol dihexadec-9-enoyl [inside] = ADP [inside] + Phosphate [inside] + H+ [inside] + Phosphatidylglycerol dihexadec-9-enoyl [outside]
